Sim2 (single-minded family bHLH transcription factor 2)
Mus musculus, TRRUST v2

Content: regulatory links found by sentence-based text mining and checked by hand

Repressed targets (1):
- Myod1 (myogenic differentiation 1): PMID 22513369

Targets, direction not stated (1):
- Otp (orthopedia homeobox): PMID 11071765
